Organism: Homo sapiens
Category: Metabolite Pathway / Drug Action

## Description
Penbutolol (also known as Levatol or Levatolol) is a beta blocker (non-selective) that are used for treat high blood pressure or chest pain. Penbutolol bind to beta1-adrenergic receptors in heart and vascular smooth muscle to block the binding of other adrenergic neurotransmitters such as norepinephrine, which lead to decreased blood pressure, heart rate and cardiac output. Penbutolol can also bind beta-2 adrenergic receptors in juxtaglomerular apparatus and bronchiole smooth muscle. In juxtaglomerular apparatus, penbutolol can prevent the production of aldosterone and angiotensin II by inhibiting renin production, which lead to prevention of water retention and vasoconstriction. In bronchiole smooth muscle, binding of penbutolol to beta-2 adrenergic receptors can also prevent vasoconstriction.

## Reactions
1. Transport: 3 Sodium [Extracellular Space] + Calcium [Cytosol] => Calcium [Extracellular Space] + 3 Sodium [Cytosol]; transporter: Sodium/calcium exchanger 1 (SLC8A1)
2. Transport: Potassium [Cytosol] => Potassium [Extracellular Space]; transporter: Potassium channel subfamily K member 1 (KCNK1), ATP-sensitive inward rectifier potassium channel (IKATP) (KCNJ8, ABCC8, KCNJ11, ABCC9), Voltage-gated rapid delayed rectifying potassium channel (IKr) (KCNE2, KCNH2, ALG10B), Inward rectifier potassium channel (IK1) (KCNJ2, KCNJ4), Voltage-gated slow delayed rectifying potassium channel (IK5) (KCNQ1, KCNE1), Voltage-gated ultra rapid delayed rectifying potassium channel (DLG1, KCNA5), Voltage-gated rapidly activating transient outward delayed rectifying potassium channel (IKto) (KCNIP2, KCND3), Acetylcholine-activated potassium channel (IKACh) (KCNJ5, KCNJ3)
3. Transport: Sodium [Extracellular Space] + Potassium [Cytosol] => Sodium [Cytosol] + Potassium [Extracellular Space]; transporter: Potassium/sodium hyperpolarization-activated cyclic nucleotide-gated channel 4 (HCN4)
4. Transport: 3 Sodium [Cytosol] + 2 Potassium [Extracellular Space] => 3 Sodium [Extracellular Space] + 2 Potassium [Cytosol]; transporter: Sodium/potassium ATPase (ATP1B2, ATP1A1, ATP1B1, FXYD2, ATP1A4, ATP1A2, ATP1B3, ATP1A3)
5. Transport: Sodium [Extracellular Space] => Sodium [Cytosol]; transporter: Voltage-gated sodium channel (INa) (SCN5A, SNTB1, SNTB2, SNTA1)
6. Transport: Calcium [Extracellular Space] => Calcium [Cytosol]; transporter: Voltage-gated T-type calcium channel (ICaT) (CACNA1G, CACNA1H), Voltage-depenent L-type calcium channel (CACNA2D2, CACNB1, CACNA1C)
7. Transport: Calcium [Cytosol] => Calcium [sarcoplasmic reticulum]; transporter: Ryanodine receptor 2 (RYR2)
8. Adenosine triphosphate [Cardiomyocyte, Cytosol] + Water [Cardiomyocyte, Cytosol] + Calcium [Cardiomyocyte, Cytosol] => Adenosine diphosphate [Cardiomyocyte, Cytosol] + Phosphate [Cardiomyocyte, Cytosol] + Calcium [Cardiomyocyte, sarcoplasmic reticulum]; enzyme: Sarcoplasmic/endoplasmic reticulum calcium ATPase 2 (ATP2A2) in sarcoplasmic reticulum; EC 3.6.3.8
9. Troponin + Calcium => Calcium_Troponin; in Cytoplasm

## Regulation
Activation (+): cAMP-dependent protein kinase catalytic subunit alpha (PRKACA) [Cytosol]; cAMP-dependent protein kinase type I-alpha regulatory subunit (PRKAR1A) [Cytosol]; G-protein signalling cascade; Beta-1 adrenergic receptor (ADRB1) [Cell Membrane]
Activation (+): cAMP-dependent protein kinase catalytic subunit alpha (PRKACA) [Cytosol]; cAMP-dependent protein kinase catalytic subunit alpha activates Voltage-depenent L-type calcium channel; Voltage-depenent L-type calcium channel (CACNA2D2, CACNA1C, CACNB1) [Cell Membrane]
Activation (+): cAMP-dependent protein kinase catalytic subunit alpha (PRKACA) [Cytosol]; cAMP-dependent protein kinase catalytic subunit alpha activates Ryanodine receptor 2; Ryanodine receptor 2 (RYR2) [sarcoplasmic reticulum]
Activation (+): Calcium [Cytosol]; Calcium activates Ryanodine receptor 2; Ryanodine receptor 2 (RYR2) [sarcoplasmic reticulum]
Inhibition (-): Penbutolol; Beta-1 adrenergic receptor (ADRB1); Penbutolol inhibition of Beta-1 adrenergic receptor
Activation (+): G-protein signalling cascade; Muscarinic acetylcholine receptor M2 (CHRM2) [Cell Membrane]; Acetylcholine-activated potassium channel (IKACh) (KCNJ5, KCNJ3)
Inhibition (-): Cardiac phospholamban inhibits Sarcoplasmic/endoplasmic reticulum calcium ATPase 2; Sarcoplasmic/endoplasmic reticulum calcium ATPase 2 (ATP2A2); Cardiac phospholamban (PLN) [sarcoplasmic reticulum]
[Calcium:Troponin] activates (+) Tropomyosin (TPM1, TPM2)

## Linked pathways
Muscle Contraction via Tropomyosin; G-protein signalling cascade; Cardiac phospholamban inhibits Sarcoplasmic/endoplasmic reticulum calcium ATPase 2; Penbutolol inhibition of Beta-1 adrenergic receptor; cAMP-dependent protein kinase catalytic subunit alpha activates Voltage-depenent L-type calcium channel; cAMP-dependent protein kinase catalytic subunit alpha activates Ryanodine receptor 2; Calcium activates Ryanodine receptor 2

## Proteins
Sodium/potassium-transporting ATPase subunit alpha-3 (ATP1A3, P13637); Ryanodine receptor 2 (RYR2, Q92736); ATP-binding cassette sub-family C member 8 (ABCC8, Q09428); Sodium channel protein type 5 subunit alpha (SCN5A, Q14524); ATPase, (Na+)/K+ transporting, beta 4 polypeptide (B7ZKV8); Sodium/potassium-transporting ATPase subunit gamma (FXYD2, P54710); Beta-1-syntrophin (SNTB1, Q13884); Troponin; ATP-binding cassette sub-family C member 9 (ABCC9, O60706); Sodium/potassium-transporting ATPase subunit beta-3 (ATP1B3, P54709); Potassium voltage-gated channel subfamily A member 5 (KCNA5, P22460); Disks large homolog 1 (DLG1, Q12959); Sarcoplasmic/endoplasmic reticulum calcium ATPase 2 (ATP2A2, P16615); Sodium/calcium exchanger 1 (SLC8A1, P32418); Inward rectifier potassium channel 2 (KCNJ2, P63252); Muscarinic acetylcholine receptor M2 (CHRM2, P08172); cAMP-dependent protein kinase catalytic subunit alpha (PRKACA, P17612); Sodium/potassium-transporting ATPase subunit beta-1 (ATP1B1, P05026); Sodium/potassium-transporting ATPase subunit beta-2 (ATP1B2, P14415); Voltage-dependent L-type calcium channel subunit alpha-1C (CACNA1C, Q13936); Potassium voltage-gated channel subfamily H member 2 (KCNH2, Q12809); Beta-2-syntrophin (SNTB2, Q13425); Alpha-1-syntrophin (SNTA1, Q13424); Potassium voltage-gated channel subfamily KQT member 1 (KCNQ1, P51787); Sodium/potassium-transporting ATPase subunit alpha-4 (ATP1A4, Q13733); Cardiac phospholamban (PLN, P26678); Potassium/sodium hyperpolarization-activated cyclic nucleotide-gated channel 4 (HCN4, Q9Y3Q4); Sodium/potassium-transporting ATPase subunit alpha-1 (ATP1A1, P05023); Voltage-dependent calcium channel subunit alpha-2/delta-2 (CACNA2D2, Q9NY47); Voltage-dependent T-type calcium channel subunit alpha-1G (CACNA1G, O43497); ATP-sensitive inward rectifier potassium channel 11 (KCNJ11, Q14654); Voltage-dependent T-type calcium channel subunit alpha-1H (CACNA1H, O95180); Voltage-dependent L-type calcium channel subunit beta-1 (CACNB1, Q02641); Beta-1 adrenergic receptor (ADRB1, P08588); cAMP-dependent protein kinase type I-alpha regulatory subunit (PRKAR1A, P10644); Potassium voltage-gated channel subfamily E member 1 (KCNE1, P15382); Kv channel-interacting protein 2 (KCNIP2, Q9NS61); Potassium voltage-gated channel subfamily E member 2 (KCNE2, Q9Y6J6); G protein-activated inward rectifier potassium channel 1 (KCNJ3, P48549); G protein-activated inward rectifier potassium channel 4 (KCNJ5, P48544); Inward rectifier potassium channel 4 (KCNJ4, P48050); Potassium voltage-gated channel subfamily D member 3 (KCND3, Q9UK17); Potassium channel subfamily K member 1 (KCNK1, O00180); Sodium/potassium-transporting ATPase subunit alpha-2 (ATP1A2, P50993); ATP-sensitive inward rectifier potassium channel 8 (KCNJ8, Q15842); Putative Dol-P-Glc:Glc(2)Man(9)GlcNAc(2)-PP-Dol alpha-1,2-glucosyltransferase (ALG10B, Q5I7T1); Tropomyosin beta chain (TPM2, P07951); Tropomyosin alpha-1 chain (TPM1, P09493)

## Metabolites
Adenosine diphosphate; Adenosine triphosphate; Calcium; Penbutolol; Phosphate; Potassium; Sodium; Water

## References
PMID 2825170, PMID 10477438, PMID 15164054, PMID 2430951, PMID 7536695, PMID 14702039, PMID 12953268, PMID 12539047, PMID 15174025

Pathway: Penbutolol Action Pathway (SMP0000305, PW000373)